CCT2: innate immunity interactions
Curated in InnateDB. Organism: Homo sapiens.

Complex of 16 interactors (physical association). pull down, epithelial cell, embryonic kidney cell line, PMID 21827211
ISG15 interacts with CCT2 (physical association). affinity chromatography technology, PMID 16009940; coimmunoprecipitation, epithelial cell, cervical cancer cell line, PMID 16009940